Relations of Homo sapiens NRCAM in Comparative Toxicogenomics Database, through Pathway Commons
Gene-to-gene relations here were derived automatically, often by joining two papers through a shared chemical. They need not mean that one gene acts on the other.

NRCAM has its expression controlled by INS [PMID 28628672]; NOG [PMID 27188386].
NRCAM has its state changed by ABCB1 [PMID 25728017, 28903495]; ALAD [PMID 16341691, 19515364, 20510440, 28903495, 30025905, 30081045]; ALDH2 [PMID 28212632, 28903495]; BACH1 [PMID 28903495, 36096218]; FLOT1 [PMID 22669515, 25895662]; FLOT2 [PMID 22669515, 25895662]; GCLM [PMID 25728017, 28903495]; GSTT1 [PMID 25728017, 28903495]; HECTD4 [PMID 28212632, 28903495]; MT2A [PMID 22005883, 28903495]; MYL2 [PMID 28212632, 28903495]; SLC11A2 [PMID 25483413, 28903495]; SLC4A7 [PMID 17687451, 28903495]; STIM1 [PMID 24953315, 28903495]; TRPC1 [PMID 24953315, 28903495]; VDR [PMID 19515364, 20692022, 23433214, 28903495].
NRCAM is affected by 2,2',4,4'-Tetrabromodiphenyl ether [PMID 31173147]; 2-methylcholine [PMID 21179406]; 3-isobutyl-1-methyl-7H-xanthine [PMID 28628672]; 4,4'-sulfonyldiphenol [PMID 34186270]; 5-aza-2'-deoxycytidine [PMID 17194187]; 8-Br-cAMP [PMID 22079614]; Arsenic [PMID 24675094, 32525701]; Bisphenol B [PMID 34186270]; CGP 52608 [PMID 28238834]; Copper [PMID 31162603]; Enterolactone [PMID 19167446]; FR900359 [PMID 37730182]; Gold [PMID 29705079]; N(alpha)-methyl-L-tryptophan [PMID 31054353]; Vanadium [PMID 19000753]; acetylsalicylic acid [PMID 15456535]; aflatoxin B1 [PMID 27153756]; all-trans-retinoic acid [PMID 21934132, 23724009, 26272751]; antimycin A [PMID 33512557]; aristolochic acid A [PMID 33212167]; azoxystrobin [PMID 33512557]; benzo[a]pyrene [PMID 21569818, 22316170, 27901495]; bis(2-ethylhexyl) phthalate [PMID 31163220]; bisphenol A [PMID 18007998, 27685785, 30816183, 32156529, 34973380]; bisphenol F [PMID 31601247, 34186270].
NRCAM is affected by butanal [PMID 26079696]; caffeine [PMID 35688186]; chelator [PMID 31162603]; cobalt dichloride [PMID 19320972]; coumestrol [PMID 19167446]; cyclosporin A [PMID 20106945]; deguelin [PMID 33512557]; dexamethasone [PMID 25047013, 28628672]; dorsomorphin [PMID 27188386]; entinostat [PMID 26272509, 27188386]; fenpyroximate [PMID 33512557]; fulvestrant [PMID 31601247]; hydrogen peroxide [PMID 21179406]; indometacin [PMID 16984733, 28628672]; lead(0) [PMID 28903495]; methylmercury chloride [PMID 28001369]; nickel atom [PMID 24768652, 25583101]; perfluorononanoic acid [PMID 32588087]; picoxystrobin [PMID 33512557]; pyrimidifen [PMID 33512557]; sarin [PMID 19522546]; silicon dioxide [PMID 25351596, 25895662]; sodium arsenite [PMID 21503876, 29301061, 34032870, 37682722]; tebufenpyrad [PMID 33512557]; temozolomide [PMID 31758290].
NRCAM is affected by thifluzamide [PMID 33512557]; trichostatin A [PMID 24935251]; triclosan [PMID 30510588]; tunicamycin [PMID 22378314]; urethane [PMID 28818685]; valproic acid [PMID 22045034, 23179753, 24935251, 25979313, 29154799]; zoledronic acid [PMID 24714768].
NRCAM is in a complex with RORA.